(S)-allantoin degradation in Rhizobium etli (strain CIAT 652)

Class: Nitrogen metabolism

Member: Ureidoglycolate lyase, gene allA (RHECIAT_CH0003361), UniProt B3PW72, EC 4.3.2.3
  (S)-ureidoglycolate = urea + glyoxylate [RHEA:11304]
  Cofactors: Ni(2+)
  Function: Catalyzes the catabolism of the allantoin degradation intermediate (S)-ureidoglycolate, generating urea and glyoxylate. Involved in the utilization of allantoin as nitrogen source.
  Evidence for the pathway: by sequence model
